Organism: Homo sapiens
Source: miRTarBase
Content: experimentally tested microRNA to target interactions; genes are those of the organism named

Repressed targets with strong evidence (7):
- SDHA (succinate dehydrogenase complex flavoprotein subunit A): Luciferase reporter assay, qRT-PCR, Western blot; PMID 27346679
- WLS (Wnt ligand secretion mediator): Luciferase reporter assay, Western blotting, qRT-PCR, Flow cytometry; PMID 33007980
- CGNL1 (cingulin like 1): Luciferase reporter assay, Western blotting, qRT-PCR; PMID 34201353
- NECTIN4 (nectin cell adhesion molecule 4): Luciferase reporter assay, Western blot (site UUUCUUUUUUUUUUCUUGCCCUUU, UUUCUUUUUUUUUucAAAccCUUU); Luciferase reporter assay, Western blot; PMID 27507538
- HIF1A (hypoxia inducible factor 1 subunit alpha): Luciferase reporter assay, Immunofluorescence, qRT-PCR, In situ hybridization; PMID 32085620
- STK40 (serine/threonine kinase 40): Luciferase reporter assay, Western blotting, qRT-PCR; PMID 34170070
- RHOA (ras homolog family member A): qRT-PCR, Western blot (site AGAUUUUGUUGGCAUAGCUC); PMID 22854067

Tested and not found to be a functional target (1):
- E2F2 (E2F transcription factor 2): Luciferase reporter assay; PMID 26997445

Weak evidence from CLASH, PMID 23622248 (15):
- ACADVL (acyl-CoA dehydrogenase very long chain)
- ARL6IP5 (ARF like GTPase 6 interacting protein 5)
- C1orf198 (chromosome 1 open reading frame 198)
- CIPC (CLOCK interacting pacemaker)
- DBR1 (debranching RNA lariats 1)
- INHBA (inhibin subunit beta A)
- MCM4 (minichromosome maintenance complex component 4)
- NUS1 (NUS1 dehydrodolichyl diphosphate synthase subunit)
- PPIA (peptidylprolyl isomerase A)
- PPP2R5C (protein phosphatase 2 regulatory subunit B'gamma)
- RAN (RAN, member RAS oncogene family)
- RICTOR (RPTOR independent companion of MTOR complex 2)
- SLC9A6 (solute carrier family 9 member A6)
- TNKS2 (tankyrase 2)
- XK (X-linked Kx blood group antigen, Kell and VPS13A binding protein)

Weak evidence from HITS-CLIP, PMID 19536157 (2):
NLGN1, PAX6

Weak evidence from HITS-CLIP, PMID 21572407 (3):
NCBP2, MAFF, PNPT1

Weak evidence from HITS-CLIP, PMID 23313552 (1):
BACH1

Weak evidence from HITS-CLIP, PMID 23706177 (1):
AGO2

Weak evidence from HITS-CLIP, PMID 23824327 (4):
- BLOC1S4 (biogenesis of lysosomal organelles complex 1 subunit 4)
- CDH13 (cadherin 13)
- GABRB1 (gamma-aminobutyric acid type A receptor subunit beta1)
- TET3 (tet methylcytosine dioxygenase 3)

Weak evidence from HITS-CLIP, PMID 27418678 (1):
- NUCB1 (nucleobindin 1)

Weak evidence from PAR-CLIP, HITS-CLIP, PMID 21572407 (1):
- QNG1 (Q-nucleotide N-glycosylase 1)

Weak evidence from PAR-CLIP, PMID 20371350 (8):
CBX3, CHMP4B, CRK, CRKL, PAPLN, PRPF38A, RAB18, RPL7L1

Weak evidence from PAR-CLIP, PMID 21572407 (9):
- SUPT7L (SPT7 like, STAGA complex subunit gamma)
- NUP43 (nucleoporin 43)
- ZNF71 (zinc finger protein 71)
- SLC30A5 (solute carrier family 30 member 5)
- PTPDC1 (protein tyrosine phosphatase domain containing 1)
- PUM2 (pumilio RNA binding family member 2)
- PPIC (peptidylprolyl isomerase C)
- TRAF1 (TNF receptor associated factor 1)
- EPB41L4B (erythrocyte membrane protein band 4.1 like 4B)

Weak evidence from PAR-CLIP, PMID 22012620 (3):
PLEKHB2, FBXL7, PRORP

Weak evidence from PAR-CLIP, PMID 22100165 (1):
- SLC16A9 (solute carrier family 16 member 9)

Weak evidence from PAR-CLIP, PMID 23446348 (3):
- DCK (deoxycytidine kinase)
- SLC38A1 (solute carrier family 38 member 1)
- FRS2 (fibroblast growth factor receptor substrate 2)

Weak evidence from PAR-CLIP, PMID 23592263 (7):
FBXL5 HSPA6 PDE4D POLR3E RBM38 SP1 SPRED1

Weak evidence from PAR-CLIP, PMID 24398324 (2):
ZNF485 TXNIP

Weak evidence from PAR-CLIP, PMID 26701625 (2):
BRWD1, LMNB2

Weak evidence from PAR-CLIP, PMID 27292025 (2):
- ZNF614 (zinc finger protein 614)
- DNAJB4 (DnaJ heat shock protein family (Hsp40) member B4)

Weak evidence from qRT-PCR, PMID 25768283 (1):
- DICER1 (dicer 1, ribonuclease III)

microRNA: hsa-miR-31-3p
